MNXR196528: RXN-2002.c

Reaction: (S)-3-hydroxy-3-phenylpropanoyl-CoA (MNXM1363452) = (E)-cinnamoyl-CoA (MNXM1372622) + H2O (WATER)
Mass and charge balanced.
EC numbers: 4.2.1.17 (enoyl-CoA hydratase)

The same reaction in each source database:
- MetaCyc RXN-2002: (S)-3-hydroxy-3-phenylpropanoyl-CoA <=> (E)-cinnamoyl-CoA + H2O
- ModelSEED rxn20691 (RXN-2002.c): H2O + Cinnamoyl-CoA = Hydroxycinnamoyl-CoA
- ModelSEED rxn30799 (RXN-2002; reac_682): H2O + Cinnamoyl-CoA = Hydroxycinnamoyl-CoA
- ModelSEED rxn32782 (RXN-2002; rxn1097_r): H2O + Cinnamoyl-CoA = Hydroxycinnamoyl-CoA
- ModelSEED rxn32785 (RXN-2002; rxn1097_x): H2O + Cinnamoyl-CoA = Hydroxycinnamoyl-CoA
